Fibronectin (gene FN1, UniProt P02751, HMDBP02074, locus 2q34); also called Anastellin, CIG, Cold-insoluble globulin, FN, Ugl-Y1, Ugl-Y2, Ugl-Y3

Organism: Homo sapiens
Type: enzyme
Location: Secreted; extracellular space; extracellular matrix
General function: Involved in collagen binding
Specific function: Anastellin binds fibronectin and induces fibril formation. This fibronectin polymer, named superfibronectin, exhibits enhanced adhesive properties. Both anastellin and superfibronectin inhibit tumor growth, angiogenesis and metastasis. Anastellin activates p38 MAPK and inhibits lysophospholipid signaling
Domains: fn3 (PF00041), fn2 (PF00040), fn1 (PF00039)

Associated metabolites:
Aldosterone (PMID 16876110); Heparin; Fibrin

Gene Ontology:
Component: extracellular region

References:
PMID 19159218, PMID 15815621, PMID 15489334, PMID 18691976, PMID 17081983, PMID 17974005, PMID 16959974, PMID 16335952, PMID 14760718, PMID 18318008, PMID 19824718, PMID 11956183, PMID 11737888, PMID 16106752, PMID 3770189, PMID 3031656, PMID 2992939, PMID 6630202, PMID 3024962, PMID 3900070, PMID 17614963, PMID 6462919, PMID 3375063, PMID 2822387, PMID 3478690, PMID 7050098, PMID 6688418, PMID 3003095, PMID 3593230, PMID 2992573, PMID 2012601, PMID 6200322, PMID 3021206, PMID 12127832, PMID 2989004, PMID 3770201, PMID 4019516, PMID 6304699, PMID 2414772, PMID 3584091, PMID 1400330, PMID 7989369, PMID 8114919, PMID 9501082, PMID 11209058, PMID 12225811, PMID 15665290, PMID 16336961, PMID 19379667, PMID 1311202, PMID 1423622, PMID 8308892, PMID 7583666, PMID 9514732, PMID 10196121, PMID 10647176, PMID 11285216, PMID 11775745, PMID 12946358, PMID 12736686, PMID 8120888, PMID 8548820, PMID 10075919, PMID 14657397, PMID 17464288, PMID 17368672, PMID 18713862, PMID 19251642, PMID 18268355